PpGpp biosynthesis in Photorhabdus laumondii subsp. laumondii (strain DSM 15139 / CIP 105565 / TT01) (Photorhabdus luminescens subsp. laumondii)

Class: Purine metabolism

Sub-pathway: ppGpp from GTP
Step 2 of 2: Guanosine-5'-triphosphate,3'-diphosphate pyrophosphatase, gene gppA (plu4666), UniProt Q7MYL1, EC 3.6.1.40
  guanosine 3'-diphosphate 5'-triphosphate + H2O = guanosine 3',5'-bis(diphosphate) + phosphate + H(+) [RHEA:13073]
  Function: Catalyzes the conversion of pppGpp to ppGpp. Guanosine pentaphosphate (pppGpp) is a cytoplasmic signaling molecule which together with ppGpp controls the 'stringent response', an adaptive process that allows bacteria to respond to amino acid starvation, resulting in the coordinated regulation of numerous cellular activities.
  Evidence for the pathway: by sequence model
